LINC00624 (Homo sapiens): relations recorded in Comparative Toxicogenomics Database

LINC00624 is affected by 17beta-estradiol [PMID 31614463]; Aflatoxin B2 alpha [PMID 30157460]; benzo[a]pyrene [PMID 30157460]; benzo[e]pyrene [PMID 30157460]; bisphenol A [PMID 31601247]; fulvestrant [PMID 31601247]; methapyrilene [PMID 30157460]; methylisothiazolinone [PMID 31629900]; sodium arsenite [PMID 25879800, 29301061].